Candidate Homo sapiens genes, from OCR of the figure and alias matching: BDNF, RGS14, RACK1
Candidate Mus musculus genes, from OCR of the figure and alias matching: Bdnf, Rgs14, Rack1

Caption: A diagram of 14-3-3ζ-brain-derived neurotrophic factor (BDNF) pathway.This diagram shows the steps leading to RGS14414-mediated increase in BDNF. 14-3-3ζ binds to receptor for activated C kinase 1 (RACK1) and help to shuttle from cytoplasm to nucleus, where 14-3-3ζ-RACK1 complex interacts with exon IV of BDNF and promotes its transcription. Increase in BDNF induces neuronal structural plasticity, which in turn, facilitates memory enhancement and causes rescue from memory deficits. RGS14: regulator of G protein signaling 14.
Paper: Implication of 14-3-3ζ-BDNF pathway in long-lasting memory enhancement and the rescue from memory deficits. Mariam Masmudi-Martín, et al. Neural Regen Res. 2022 Dec;17(12):2685-2686. PMC9165361, F1
Pathway figure: Implication of 14-3-3ζ-BDNF pathway in long-lasting memory enhancement and the rescue from memory deficits
